Asah2 (MGI:MGI:1859310)
Organism: Mus musculus
Type: Gene Ontology causal activity model

Annotated activities:
- Asah2 has N-acylsphingosine amidohydrolase activity [direct assay: PMID 10753931]
Other statements:
- Asah2 (located in membrane) [direct assay: PMID 10753931]
- Asah2 (located in mitochondrion (part of brain)) [high throughput direct assay: PMID 14651853]
- Asah2 (located in mitochondrion (part of liver)) [high throughput direct assay: PMID 14651853]
- Asah2 (located in mitochondrion (part of metanephros)) [high throughput direct assay: PMID 14651853]
- Asah2 (located in mitochondrion) [high throughput direct assay: PMID 18614015]